Relations of Homo sapiens LINC01936 in Comparative Toxicogenomics Database, through Pathway Commons

LINC01936 is affected by permethrin [PMID 37047231].